Salvianolic Acid B Attenuates Iopromide-Induced Renal Tubular Epithelial Cell Injury by Inhibiting the TLR4/NFKB/NLRP3 Signaling Pathway
Salvianolic Acid B Attenuates Iopromide-Induced Renal Tubular Epithelial Cell Injury by Inhibiting the TLR4/NF-κB/NLRP3 Signaling Pathway. Ming Xin Pei, et al. Evid Based Complement Alternat Med. 2022;2022:8400496. PMC9251145, F9

Effect of a schematic diagram showing the role of Sal B in the attenuation of iopromide-induced HK-2 cell injury by inhibiting the TLR4/NF-κB/NLRP3 signaling pathway.

Candidate Homo sapiens genes, from OCR of the figure and alias matching: TLR4, MYD88, RELA, REL, NLRP3, IL16, BAX
